RIOK3 (Homo sapiens): relations recorded in PhosphoSitePlus

RIOK3 controls phosphorylation of IFIH1 [PMID 25865883].